(1R,5aS,6R)-4a-hydroxy-1,4,4a,5,5a,6,9,10a-octahydrophenazine-1,6-dicarboxylate (cpd32514) in ModelSEED biochemistry

formula C14H15N2O5, charge -1, mass 290.275; SMILES O=C([O-])[C@@H]1C=CCC2(O)[NH2+][C@@H]3C(=NC12)CC=C[C@H]3C(=O)[O-]; InChIKey IZJBZSNXJLOCHK-VMHMYJSPSA-M

MetaCyc CPD-19102

Formed in:
- 2 (1R,6S)-6-Amino-5-oxocyclohex-2-ene-1-carboxylate <=> H2O + H+ + (1R,5aS,6R)-4a-hydroxy-1,4,4a,5,5a,6,9,10a-octahydrophenazine-1,6-dicarboxylate (rxn41537)
Consumed in:
- (1R,5aS,6R)-4a-hydroxy-1,4,4a,5,5a,6,9,10a-octahydrophenazine-1,6-dicarboxylate => H2O + H+ + (1R,6R)-1,2,5,5a,6,7-hexahydrophenazine-1,6-dicarboxylate (rxn43190)